tylophorine
Homo sapiens, Comparative Toxicogenomics Database, MeSH C004218

Tylophorine analog results in increased expression of mRNA:
- BCL2L1, CFLAR, IRAK1, MAP3K14, NFKBIA, PIK3CD, PPP3CA, PRKACA, TNFRSF10B (PMID 19284764)

Tylophorine analog results in increased expression of protein:
- CCNB1, CCND1 (PMID 19284764)

Tylophorine analog results in decreased expression of:
- CCNA2 (PMID 19284764)

Tylophorine analog results in increased expression of:
- CDC25A (PMID 19284764)

Tylophorine analog results in increased activity of protein:
- CHUK (PMID 19284764)

Interactions in context:
- tylophorine analog inhibits the reaction [TNF results in increased activity of AKT1 protein] (PMID 19284764)
- tylophorine analog results in decreased phosphorylation of and results in decreased expression of AKT1 (PMID 19284764)
- tylophorine analog inhibits the reaction [TNF results in increased expression of PTGS2 protein] (PMID 19284764)
- [tylophorine analog co-treated with TNF] results in decreased expression of RELA protein (PMID 19284764)

Effects on cell and tissue processes:
- tylophorine analog results in increased apoptotic process, in Lung, Cell Line, Tumor (PMID 19284764)
- tylophorine analog results in decreased cell cycle, in Lung, Cell Line, Tumor (PMID 19284764)
- tylophorine analog results in decreased cell population proliferation, in Lung, Cell Line, Tumor (PMID 19284764)
